Lys-Pro (Homo sapiens): relations recorded in Recon X
Pathway Commons derived these pairs by rule from the database's reactions. Any PMIDs belong to those reactions, and may not test the pair.

Lys-Pro is produced from goralatide [PMID 11244003].
Lys-Pro is used to produce goralatide [PMID 11244003].